The Azolectin:Cytochrome C Pore (ACCP) Family (TC 1.A.132)

Transporter Classification Database family. Class 1: Channels/Pores; subclass 1.A: α-Type Channels.

The Azolectin:Cytochrome C Pore (ACCP) Family The study of the electrical parameters of asolectin bilayer lipid membranes in the presence of cytochrome c (cyt c) at various concentrations showed that an increase in the concentration of cyt c leads to an increase in the membrane conductance and the appearance of through pores. The studied membranes did not contain cardiolipin, which is commonly used in studying the effect of cyt c on membrane permeability. In the presence of cyt c, discrete current fluctuations were recorded. The occurrence of these fluctuations may be associated with the formation of through pores. The diameter of these pores was ~0.8 nm, which is smaller than the size of the cyt c globule (~3 nm). Measurements carried out at pH values from 6.4 to 8.4 showed that the concentration dependence of the membrane conductance increased with increasing pH. To assess the binding of cyt c to the bilayer, Anosov et al. 2023 measured the concentration and pH dependences of the difference in surface potentials induced by the unilateral addition of cyt c. The amount of bound cyt c at the same concentrations decreased with increasing pH, which did not correspond to the conductance trend. An analysis of conductance traces led to the conclusion that an increase in the integral conductance of membranes is associated with an increase in the lifetime of the pores. The formation of "long-lived" pores, of which the residence time in the open state is longer than in the closed state, was achieved at various combinations of pHs and cyt c concentrations: the higher the pH, the lower the concentration at which the long-lived pores appeared and, accordingly, a higher conductance was observed. The increase in conductance and the formation of transmembrane pores were not due to the electrostatic interaction between cyt c and the membrane. Anosov et al. 2023 hypothesized that an increase in pH leads to a weakening of hydrogen bonds between lipid heads, which allows cyt c molecules to penetrate into the membrane. This disrupts the order of the bilayer and leads to the occurrence of through pores.